JNK-IN-8
Homo sapiens, Comparative Toxicogenomics Database, MeSH C000717533

JNK-IN-8 results in increased expression of protein:
- CCAR1 (PMID 30769864)

Interactions in context:
- CLSPN protein inhibits the reaction [JNK-IN-8 inhibits the reaction [picrasidine I results in increased cleavage of CASP3 protein]] (PMID 39194337)
- JNK-IN-8 inhibits the reaction [picrasidine I results in increased cleavage of CASP3 protein] (PMID 39194337)
- JNK-IN-8 inhibits the reaction [picrasidine I results in increased cleavage of CASP8 protein] (PMID 39194337)
- JNK-IN-8 inhibits the reaction [(3,5-bis((4-fluorophenyl)methylidene)-1-((1-hydroxy-2,2,5,5-tetramethyl-2,5-dihydro-1H-pyrrol-3-yl)methyl)piperidin-4-one) results in increased cleavage of CASP9 protein] (PMID 37782689)
- [Doxorubicin co-treated with JNK-IN-8] results in increased expression of CCAR1 protein (PMID 30769864)
- CLSPN protein inhibits the reaction [JNK-IN-8 inhibits the reaction [picrasidine I results in increased cleavage of PARP1 protein]] (PMID 39194337)
- JNK-IN-8 inhibits the reaction [Doxorubicin results in increased expression of H2AX protein] (PMID 30769864)
- JNK-IN-8 inhibits the reaction [sodium arsenite results in increased phosphorylation of JUN protein] (PMID 24184208)
- JNK-IN-8 inhibits the reaction [Sorbitol results in increased phosphorylation of JUN protein] (PMID 24184208)
- JNK-IN-8 inhibits the reaction [picrasidine I results in increased cleavage of PARP1 protein] (PMID 39194337)
